Organism: Homo sapiens
Source: Ramilowski location, location

Members (7):
1. CD302, ESPN, GRXCR1, NHERF1, PODXL, TBC1D10A, VIL1

Category: microvillus